Chorismate biosynthesis in Aeromonas hydrophila subsp. hydrophila (strain ATCC 7966 / DSM 30187 / BCRC 13018 / CCUG 14551 / JCM 1027 / KCTC 2358 / NCIMB 9240 / NCTC 8049)

Class: Metabolic intermediate biosynthesis

Sub-pathway: chorismate from D-erythrose 4-phosphate and phosphoenolpyruvate
Step 2 of 7: 3-dehydroquinate synthase, gene aroB (AHA_3188), UniProt A0KN28, EC 4.2.3.4
  7-phospho-2-dehydro-3-deoxy-D-arabino-heptonate = 3-dehydroquinate + phosphate [RHEA:21968]
  Cofactors: Co(2+), Zn(2+), NAD(+)
  Location: Cytoplasm
  Evidence for the pathway: by sequence model
Step 3 of 7: 3-dehydroquinate dehydratase, gene aroQ (AHA_3345), UniProt A0KNI3, EC 4.2.1.10
  3-dehydroquinate = 3-dehydroshikimate + H2O [RHEA:21096]
  Evidence for the pathway: by sequence model
Step 4 of 7: Shikimate dehydrogenase (NADP(+)), gene aroE (AHA_0266), UniProt A0KEX8, EC 1.1.1.25
  shikimate + NADP(+) = 3-dehydroshikimate + NADPH + H(+) [RHEA:17737]
  Evidence for the pathway: by sequence model
Step 5 of 7: Shikimate kinase, gene aroK (AHA_3189), UniProt A0KN29, EC 2.7.1.71
  shikimate + ATP = 3-phosphoshikimate + ADP + H(+) [RHEA:13121]
  Cofactors: Mg(2+)
  Location: Cytoplasm
  Function: Catalyzes the specific phosphorylation of the 3-hydroxyl group of shikimic acid using ATP as a cosubstrate.
  Evidence for the pathway: by sequence model
Step 7 of 7: Chorismate synthase, gene aroC (AHA_2355), UniProt A0KKS7, EC 4.2.3.5
  5-O-(1-carboxyvinyl)-3-phosphoshikimate = chorismate + phosphate [RHEA:21020]
  Cofactors: FMNH2
  Evidence for the pathway: by sequence model
